Curated chemical-gene interactions, Comparative Toxicogenomics Database
Organism: Mus musculus

The compound affects the localization of protein:
- Gnaq (PMID 37217659)

Interactions in context:
- Exenatide inhibits the reaction [the compound inhibits the reaction [Glucose results in increased secretion of INS1 protein]] (PMID 37217659)
- the compound inhibits the reaction [Exenatide promotes the reaction [Glucose results in increased secretion of INS1 protein]] (PMID 37217659)
- the compound inhibits the reaction [Glucose results in increased secretion of INS1 protein] (PMID 37217659)
- the compound inhibits the reaction [Palmitic Acid promotes the reaction [Glucose results in increased secretion of INS1 protein]] (PMID 37217659)
- the compound inhibits the reaction [TUG-469 promotes the reaction [Glucose results in increased secretion of INS1 protein]] (PMID 37217659)
- [Pertussis Toxin co-treated with the compound] promotes the reaction [Glucose results in increased secretion of INS1 protein] (PMID 37217659)
- Potassium Chloride inhibits the reaction [the compound inhibits the reaction [Glucose results in increased secretion of INS1 protein]] (PMID 37217659)
- [Tolbutamide co-treated with the compound] inhibits the reaction [Glucose results in increased secretion of INS1 protein] (PMID 37217659)

Compound: FR900359 (MeSH C000607068)
